Glycolysis in Atriplex nummularia (Old man saltbush) (Atriplex johnstonii)

Class: Carbohydrate degradation

Sub-pathway: pyruvate from D-glyceraldehyde 3-phosphate
Step 1 of 5: Glyceraldehyde-3-phosphate dehydrogenase, UniProt P34783, EC 1.2.1.12
  D-glyceraldehyde 3-phosphate + phosphate + NAD(+) = (2R)-3-phospho-glyceroyl phosphate + NADH + H(+) [RHEA:10300]
